3-oxo-23,24-bisnorchol-4,17(20)-dien-22-oyl-CoA (cpd24025) in ModelSEED biochemistry

formula C43H60N7O18P3S, charge -4, mass 1091.0; SMILES C/C(C(=O)SCCNC(=O)CCNC(=O)[C@H](O)C(C)(C)COP(=O)([O-])OP(=O)([O-])OC[C@H]1O[C@@H](n2cnc3c(N)ncnc32)[C@H](O)[C@@H]1OP(=O)([O-])[O-])=C1/CC[C@H]2[C@@H]3CCC4=CC(=O)CC[C@]4(C)[C@H]3CC[C@]12C; InChIKey UCGYLLKGKGOQIG-WHXJPRLZSA-J

Synonyms: 3-oxo-4,17-pregnadiene-20-carboxyl-CoA

MetaCyc CPD-13751

Formed in:
- Acceptor + 3-one-23,24-bisnorchol-4-en-22-yl-CoA <=> 3-oxo-23,24-bisnorchol-4,17(20)-dien-22-oyl-CoA + Donor-H2 (rxn23146, EC 1.3.99.-)
- 3-oxo-23,24-bisnorchol-4-en-17-ol-22-oyl-CoA => H2O + 3-oxo-23,24-bisnorchol-4,17(20)-dien-22-oyl-CoA (rxn23147, EC 4.2.1.-)